# PLK1 (polo like kinase 1)

Organism: Mus musculus
Source: Phospho.ELM

Substrates and sites (2):
- ENSMUSP00000034815: S904 ELPTGSRKRRSSTLAPAQPDG; S905 LPTGSRKRRSSTLAPAQPDGT; PMID 15199097
- Hsf1 (heat shock factor 1): S415 VDTSALLDLFSPSVTMPDMSL; PMID 15661742
